Organism: Homo sapiens
Source: PhosphoSitePlus regulatory sites

Modified sites with a known effect (4):
- Y380 phosphorylation: WPTVDASyYGGRGVG | function: ubiquitination | PMID 20080640
- Y381 phosphorylation: PTVDASYyGGRGVGG | function: ubiquitination | PMID 20080640
- Y445 phosphorylation: QPPQTKWyTPIKGRL | domain Ant_C | function: ubiquitination | PMID 20080640
- Y463 phosphorylation: WALLRRQyDRVSLMR | domain Ant_C | function: ubiquitination | PMID 20080640

Protein: ANTXR2 (ANTXR cell adhesion molecule 2)
Protein type: Membrane protein, integral; Receptor, misc.
UniProt: P58335
